Relations of Homo sapiens KDM3A in PhosphoSitePlus, through Pathway Commons

KDM3A has its phosphorylation controlled by JAK2 [PMID 30377265]; PRKACA [PMID 20363803, 21406692, 22424773, 25948511, 29674659, 34321328]; RPS6KA5 [PMID 21406692, 22424773, 23312004, 24719451, 25159151, 25535969 and 2 more]; TNK2 [PMID 25148682].